Organism: Homo sapiens
Source: CellChatDB v2

Ligand -> receptor pairs (+ joins subunits):
1. SPP1 -> CD44 (secreted signaling; PMID 21907263)
2. SPP1 -> ITGAV+ITGB3 (secreted signaling; PMID 21907263)
3. SPP1 -> ITGAV+ITGB1 (secreted signaling; PMID 21907263)
4. SPP1 -> ITGAV+ITGB5 (secreted signaling; PMID 21907263)
5. SPP1 -> ITGAV+ITGB6 (secreted signaling; PMID 21907263)
6. SPP1 -> ITGA4+ITGB1 (secreted signaling; PMID 21907263)
7. SPP1 -> ITGA9+ITGB1 (secreted signaling; PMID 21907263)
8. SPP1 -> ITGA8+ITGB1 (secreted signaling; PMID 21907263)
9. SPP1 -> ITGA5+ITGB1 (secreted signaling; PMID 21907263)

Ligand-side genes: SPP1 (Osteopontin)
Receptor genes: CD44 (CD44 antigen); ITGA4 (Integrin alpha-4); ITGA5 (Integrin alpha-5); ITGA8 (Integrin alpha-8); ITGA9 (Integrin alpha-9); ITGAV (Integrin alpha-V); ITGB1 (Integrin beta-1); ITGB3 (Integrin beta-3); ITGB5 (Integrin beta-5); ITGB6 (Integrin beta-6)

Signalling family: SPP1 signalling